Pathway figure: SPARC overexpression alters microRNA expression profiles involved in tumor progression
Paper: SPARC overexpression alters microRNA expression profiles involved in tumor progression. Bhavesh K. Ahir, et al. Genes Cancer. 2017 Jan;8(1-2):453-471. PMC5396623, F4
Possible Homo sapiens genes, matched automatically to the figure's text: TNF, IL36B, IL36A, MMP16, STAT3, S100A12, NFIX, IL36RN, IL36G, IL37, CTSC

Caption: The most significant molecular network by IPA pathway enrichment analysis in SPARC overexpressed cells. Red symbol represents miRNAs targets and clear symbol is associated with protein targets The IPA proprietary database manually curates information about gene-phenotype associations, molecular interactions, regulatory events, and chemical knowledge to provide a global molecular network. Related network was algorithmically constructed based on connectivity, as enabled through IPA. Statistical significance of each biological function in each resulting network was calculated based on Fisher’s exact test with p < 0.05 considered as significant.
